Organism: Escherichia coli K-12 MG1655
EC: 2.4.2.-
General function: glutamine metabolic process

Gene Ontology
Function: glutamine metabolic process; transferase activity

Protein: Putative glutamine amidotransferase YafJ (yafJ, b0223, UniProt Q47147)